psilostachyin A
Mus musculus, Comparative Toxicogenomics Database, MeSH C568085

Effects on cell and tissue processes:
- psilostachyin A results in decreased cell population proliferation, in Blood Cells, Cell Line, Tumor (PMID 26086122)
- psilostachyin A results in decreased cell population proliferation, in T-Lymphocytes (PMID 26086122)
